Organism: Cytophaga hutchinsonii (strain ATCC 33406 / DSM 1761 / CIP 103989 / NBRC 15051 / NCIMB 9469 / D465)

Sub-pathway: S-adenosyl-L-methionine from L-methionine
Step 1 of 1: S-adenosylmethionine synthase, gene metK (CHU_3400), UniProt Q11PM7, EC 2.5.1.6
  L-methionine + ATP + H2O = S-adenosyl-L-methionine + phosphate + diphosphate [RHEA:21080]
  Cofactors: Mg(2+), K(+)
  Location: Cytoplasm
  Function: Catalyzes the formation of S-adenosylmethionine (AdoMet) from methionine and ATP. The overall synthetic reaction is composed of two sequential steps, AdoMet formation and the subsequent tripolyphosphate hydrolysis which occurs prior to release of AdoMet from the enzyme.
  Evidence for the pathway: by sequence model

Pathway: S-adenosyl-L-methionine biosynthesis (amino-acid biosynthesis) in Cytophaga hutchinsonii (strain ATCC 33406 / DSM 1761 / CIP 103989 / NBRC 15051 / NCIMB 9469 / D465).
